Organism: Bordetella pertussis (strain Tohama I / ATCC BAA-589 / NCTC 13251)

Sub-pathway: malonyl-CoA from acetyl-CoA
Step 1 of 1: Acetyl-coenzyme A carboxylase carboxyl transferase subunit alpha, gene accA (BP1910), UniProt Q7VX94, EC 2.1.3.15
  N(6)-carboxybiotinyl-L-lysyl-[protein] + acetyl-CoA = N(6)-biotinyl-L-lysyl-[protein] + malonyl-CoA [RHEA:54728]
  Location: Cytoplasm
  Evidence for the pathway: by sequence model

Pathway: malonyl-CoA biosynthesis (lipid metabolism) in Bordetella pertussis (strain Tohama I / ATCC BAA-589 / NCTC 13251).
